Ppp2r5e (MGI:MGI:1349473)
Organism: Mus musculus
Type: Gene Ontology causal activity model

Other statements:
- Ppp2r5e (located in cytoplasm) [PMID 10781942]